A KEGG ortholog group

[Functional classification]
  KEGG Orthology (KO) > Brite Hierarchies > Protein families: signaling and cellular processes > Transporters
  Transporters > Other transporters > Electrochemical potential-driven transporters

The ortholog described above: spore germination protein
KEGG ortholog K06311
Symbol: yndE

[Genes in model organisms]
  Bacillus subtilis subsp. subtilis 168: yndE

[Cross-references]
  TC: 2.A.3.9.4

[References]
  Paidhungat M and Setlow P. Role of ger proteins in nutrient and nonnutrient triggering of spore germination in Bacillus subtilis. J Bacteriol 182:2513-9 (2000) PMID:10762253
